5-phospho-alpha-D-ribose 1-diphosphate biosynthesis in Neisseria meningitidis serogroup B (strain ATCC BAA-335 / MC58)

Class: Metabolic intermediate biosynthesis

Sub-pathway: 5-phospho-alpha-D-ribose 1-diphosphate from D-ribose 5-phosphate (route I)
Step 1 of 1: Ribose-phosphate pyrophosphokinase, gene prs (NMB0875), UniProt P65235, EC 2.7.6.1
  D-ribose 5-phosphate + ATP = 5-phospho-alpha-D-ribose 1-diphosphate + AMP + H(+) [RHEA:15609]
  Cofactors: Mg(2+)
  Location: Cytoplasm
  Function: Involved in the biosynthesis of the central metabolite phospho-alpha-D-ribosyl-1-pyrophosphate (PRPP) via the transfer of pyrophosphoryl group from ATP to 1-hydroxyl of ribose-5-phosphate (Rib-5-P).
  Evidence for the pathway: by sequence model
